GMP biosynthesis in Escherichia coli O9:H4 (strain HS)

Class: Purine metabolism

Sub-pathway: GMP from XMP (L-Gln route)
Step 1 of 1: GMP synthase [glutamine-hydrolyzing], gene guaA (EcHS_A2658), UniProt A8A313, EC 6.3.5.2
  XMP + L-glutamine + ATP + H2O = GMP + L-glutamate + AMP + diphosphate + 2 H(+) [RHEA:11680]
  Function: Catalyzes the synthesis of GMP from XMP.
  Evidence for the pathway: by sequence model
